Organism: Francisella tularensis subsp. tularensis (strain WY96-3418)

Sub-pathway: L-valine from pyruvate
Step 3 of 4: Dihydroxy-acid dehydratase, gene ilvD (FTW_1090), UniProt A4IYA1, EC 4.2.1.9
  (2R)-2,3-dihydroxy-3-methylbutanoate => 3-methyl-2-oxobutanoate + H2O [RHEA:24809]
  (2R,3R)-2,3-dihydroxy-3-methylpentanoate => (S)-3-methyl-2-oxopentanoate + H2O [RHEA:27694]
  Cofactors: [2Fe-2S] cluster, Mg(2+)
  Function: Functions in the biosynthesis of branched-chain amino acids. Catalyzes the dehydration of (2R,3R)-2,3-dihydroxy-3-methylpentanoate (2,3-dihydroxy-3-methylvalerate) into 2-oxo-3-methylpentanoate (2-oxo-3-methylvalerate) and of (2R)-2,3-dihydroxy-3-methylbutanoate (2,3-dihydroxyisovalerate) into 2-oxo-3-methylbutanoate (2-oxoisovalerate), the penultimate precursor to L-isoleucine and L-valine, respectively.
  Evidence for the pathway: by sequence model

Pathway: L-valine biosynthesis (amino-acid biosynthesis) in Francisella tularensis subsp. tularensis (strain WY96-3418).
